MYO6 (myosin VI)
Homo sapiens, PhosphoSitePlus regulatory sites

Protein type: Actin-binding; Motility/polarity/chemotaxis; Motor
UniProt: Q9UM54

Modified sites with a known effect (1):
- T405 phosphorylation: TAGGTKGtVIKVPLK | domain Myosin_head | function: intracellular localization | note: recruited to Salmonella-induced membrane ruffles | PMID 28348208
